Reactions and enzymes of one metabolic pathway
- phosphoglycerate mutase (2,3-diphosphoglycerate-dependent) (EC 5.4.2.11) [Homo sapiens PGAM1, PGAM2, PGAM4, BPGM; Mus musculus Pgam1, Pgam2, Bpgm; Saccharomyces cerevisiae S288C GPM1, GPM2, GPM3; Escherichia coli K-12 gpmA; Arabidopsis thaliana gpmA1, gpmA2]; phosphoglycerate mutase (2,3-diphosphoglycerate-independent) (EC 5.4.2.12) [Escherichia coli K-12 gpmI; Arabidopsis thaliana PGM1, PGM2; Bacillus subtilis subsp. subtilis str. 168 gpmI]: 2-phospho-D-glycerate = 3-phospho-D-glycerate
   note: natural substrates
   ids: KEGG R01518; MetaCyc 3PGAREARR-RXN,RXN-15513; SABIO-RK 7641; BRENDA BR17
- phosphopyruvate hydratase (EC 4.2.1.11) [Homo sapiens ENO4, ENO1, ENO3, ENO2; Mus musculus Eno4, Eno1, Eno3, Eno2; Saccharomyces cerevisiae S288C ENO1, ENO2, ERR1, ERR2, ERR3; Escherichia coli K-12 eno; Arabidopsis thaliana ENO1, ENO2, ENO3; Bacillus subtilis subsp. subtilis str. 168 eno]: 2-phospho-D-glycerate = phosphoenolpyruvate + H2O
   note: natural substrates
   ids: KEGG R00658; MetaCyc 2PGADEHYDRAT-RXN; SABIO-RK 8; BRENDA BR3384
- 6-phosphofructo-2-kinase (EC 2.7.1.105) [Homo sapiens PFKFB1, PFKFB2, PFKFB3, PFKFB4; Mus musculus Pfkfb1, Pfkfb2, Pfkfb4; Saccharomyces cerevisiae S288C PFK26, PFK27, YLR345W; Arabidopsis thaliana FKFBP]; 6-phosphofructokinase (EC 2.7.1.11) [Homo sapiens PFKL, PFKM, PFKP; Mus musculus Pfkl, Pfkm, Pfkp; Saccharomyces cerevisiae S288C PFK1, PFK2; Escherichia coli K-12 pfkA, pfkB; Arabidopsis thaliana PFK1, PFK2, PFK3, PFK4, PFK5, PFK6, PFK7; Bacillus subtilis subsp. subtilis str. 168 pfkA]; tagatose-6-phosphate kinase (EC 2.7.1.144); ADP-specific phosphofructokinase (EC 2.7.1.146): ATP + beta-D-fructofuranose 6-phosphate = ADP + beta-D-fructofuranose 1,6-bisphosphate
   note: natural substrates
   ids: KEGG R00756,R04779; MetaCyc 6PFRUCTPHOS-RXN; SABIO-RK 1113,12923,2; BRENDA BR47724,BS357047
- pyruvate kinase (EC 2.7.1.40) [Homo sapiens PKM, PKLR; Mus musculus Pkm, Pklr; Saccharomyces cerevisiae S288C CDC19, PYK2; Escherichia coli K-12 pykF, pykA; Arabidopsis thaliana At4g26390, PKP1, PKP2, PKP3, PKP4; Bacillus subtilis subsp. subtilis str. 168 pyk]: ATP + pyruvate = ADP + phosphoenolpyruvate
   note: natural substrates
   ids: KEGG R00200; MetaCyc PEPDEPHOS-RXN; SABIO-RK 9; BRENDA BR47778
- diphosphate-fructose-6-phosphate 1-phosphotransferase (EC 2.7.1.90) [Arabidopsis thaliana PFP-BETA1, PFP-BETA2]: diphosphate + D-fructose 6-phosphate = phosphate + D-fructose 1,6-bisphosphate
   note: natural substrates
   ids: KEGG R00764,R02073; MetaCyc 2.7.1.90-RXN; SABIO-RK 1119,14403,32; BRENDA BR47815
- phosphoglycerate kinase (GTP) (EC 2.7.2.10); phosphoglycerate kinase (EC 2.7.2.3) [Homo sapiens PGK1, PGK2; Mus musculus Pgk1, Pgk2; Saccharomyces cerevisiae S288C PGK1; Escherichia coli K-12 pgk; Arabidopsis thaliana PGK1, At1g56190, PGK3; Bacillus subtilis subsp. subtilis str. 168 pgk]: ATP + 3-phospho-D-glycerate = ADP + 3-phospho-D-glyceroyl phosphate
   note: natural substrates
   ids: KEGG R01512; MetaCyc PHOSGLYPHOS-RXN; SABIO-RK 6,7644; BRENDA BR47826,BS422744
- fructose-bisphosphate aldolase (EC 4.1.2.13) [Homo sapiens ALDOA, ALDOB, ALDOC; Mus musculus Aldoa, Aldob, Aldoc; Saccharomyces cerevisiae S288C FBA1; Escherichia coli K-12 fbaB, fbaA; Arabidopsis thaliana FBA4, FBA5, FBA6, FBA7, FBA8, FBA1, FBA2, FBA3; Bacillus subtilis subsp. subtilis str. 168 fbaA]; tagatose-bisphosphate aldolase (EC 4.1.2.40) [Escherichia coli K-12 gatY, kbaY]: D-fructose 1,6-bisphosphate = glycerone phosphate + D-glyceraldehyde 3-phosphate
   note: natural substrates
   ids: KEGG R01068,R01070; MetaCyc F16ALDOLASE-RXN; SABIO-RK 1338,3; BRENDA BR344,BS398846
- glyceraldehyde-3-phosphate dehydrogenase (phosphorylating) (EC 1.2.1.12) [Homo sapiens GAPDHS, GAPDH; Mus musculus Gapdhs, Gapdh; Saccharomyces cerevisiae S288C TDH1, TDH2, TDH3; Escherichia coli K-12 gapA; Arabidopsis thaliana GAPC1, GAPC2, GAPCP1, GAPCP2; Bacillus subtilis subsp. subtilis str. 168 gapA]; glyceraldehyde-3-phosphate dehydrogenase (NADP+) (phosphorylating) (EC 1.2.1.13) [Arabidopsis thaliana GAPA1, GAPA2, GAPB]; glyceraldehyde-3-phosphate dehydrogenase (NAD(P)+) (phosphorylating) (EC 1.2.1.59) [Bacillus subtilis subsp. subtilis str. 168 gapB]; glyceraldehyde-3-phosphate dehydrogenase (NADP+) (EC 1.2.1.9) [Arabidopsis thaliana ALDH11A3]: D-glyceraldehyde 3-phosphate + phosphate + NAD+ = 3-phospho-D-glyceroyl phosphate + NADH + H+
   note: NADP+ (ec 1.2.1.59, see R01063); natural substrates
   ids: KEGG R01061; MetaCyc GAPDHSYNEC-RXN_WOP,GAPOXNPHOSPHN-RXN; SABIO-RK 5,7844; BRENDA BR1125_WOP,BS424785
- triose-phosphate isomerase (EC 5.3.1.1) [Homo sapiens TPI1; Mus musculus Tpi1; Saccharomyces cerevisiae S288C TPI1; Escherichia coli K-12 tpiA; Arabidopsis thaliana TIM, CTIMC; Bacillus subtilis subsp. subtilis str. 168 tpiA]: D-Glyceraldehyde 3-phosphate = glycerone phosphate
   note: natural substrates
   ids: KEGG R01015; MetaCyc TRIOSEPISOMERIZATION-RXN; SABIO-RK 4; BRENDA BR219
- D-glyceraldehyde dehydrogenase (NADP+) (EC 1.2.1.89); glyceraldehyde-3-phosphate dehydrogenase (NADP+) (EC 1.2.1.9) [Arabidopsis thaliana ALDH11A3]; glyceraldehyde-3-phosphate dehydrogenase [NAD(P)+] (EC 1.2.1.90): D-glyceraldehyde 3-phosphate + NADP+ + H2O = 3-phospho-D-glycerate + NADPH + H+
   note: natural substrates
   ids: KEGG R01058; MetaCyc 1.2.1.9-RXN,RXN-15754; SABIO-RK 10272,1334,9114; BRENDA BR29425,BS397079,BS451464
Gene names in square brackets are Swiss-Prot proteins with that EC number.

Pathway: glycolysis IV (MetaCyc pathway; reactions matched in BKMS-react)